Cytokinetic bridge;Cytosol;Mitotic spindle;Nuclear bodies
Organism: Homo sapiens
Source: HPA subcellular, additional location

Members (4):
- EPB41, PRR23A, PRR23B, PRR23C